NEUROG3: pathway-derived functional interactions
Reactome functional interaction network. Organism: Homo sapiens.

NEUROG3 is acted on by [expression control] CTBP2, SUZ12.